DCHS2: innate immunity interactions
Curated in InnateDB. Organism: Homo sapiens.

- DCHS2 interacts with POLR2F (transcriptional regulation; DCHS2 dna). chromatin immunoprecipitation assay, lymphocyte, Burkitt lymphoma cell line, PMID 23994473